Left side:
- 2 x (R)-3-phenyllactate: CHEBI:11009; formula C9H9O3, charge -1; SMILES O=C([O-])[C@H](O)Cc1ccccc1
- 2 x (R)-lactate: CHEBI:16004; formula C3H5O3, charge -1; SMILES C[C@@H](O)C(=O)[O-]
- 4 x L-leucine [L-leucine zwitterion]: CHEBI:57427; formula C6H13NO2, charge 0; SMILES CC(C)C[C@H]([NH3+])C(=O)[O-]
- 4 x S-adenosyl-L-methionine [S-adenosyl-L-methionine zwitterion]: CHEBI:59789; formula C15H23N6O5S, charge 1; SMILES C[S+](CC[C@H]([NH3+])C(=O)[O-])C[C@H]1O[C@@H](n2cnc3c(N)ncnc32)[C@H](O)[C@@H]1O
- 8 x ATP [ATP(4−)]: CHEBI:30616; formula C10H12N5O13P3, charge -4; SMILES Nc1ncnc2c1ncn2[C@@H]1O[C@H](COP(=O)([O-])OP(=O)([O-])OP(=O)([O-])[O-])[C@@H](O)[C@H]1O
Right side:
- PF1022A: CHEBI:180461; formula C52H76N4O12, charge 0; SMILES CC(C)C[C@H]1C(=O)O[C@H](Cc2ccccc2)C(=O)N(C)[C@@H](CC(C)C)C(=O)O[C@H](C)C(=O)N(C)[C@@H](CC(C)C)C(=O)O[C@H](Cc2ccccc2)C(=O)N(C)[C@@H](CC(C)C)C(=O)O[C@H](C)C(=O)N1C
- 8 x AMP [adenosine 5'-monophosphate(2−)]: CHEBI:456215; formula C10H12N5O7P, charge -2; SMILES Nc1ncnc2c1ncn2[C@@H]1O[C@H](COP(=O)([O-])[O-])[C@@H](O)[C@H]1O
- 8 x diphosphate [diphosphate(3−)]: CHEBI:33019; formula HO7P2, charge -3; SMILES O=P([O-])([O-])OP(=O)([O-])O
- 8 x H(+) [hydron]: CHEBI:15378; formula H, charge 1; SMILES [H+]
- 4 x S-adenosyl-L-homocysteine [S-adenosyl-L-homocysteine zwitterion]: CHEBI:57856; formula C14H20N6O5S, charge 0; SMILES Nc1ncnc2c1ncn2[C@@H]1O[C@H](CSCC[C@H]([NH3+])C(=O)[O-])[C@@H](O)[C@H]1O
Reaction SMILES (left to right): O=C([O-])[C@H](O)CC1=CC=CC=C1.O=C([O-])[C@H](O)CC1=CC=CC=C1.C[C@@H](O)C(=O)[O-].C[C@@H](O)C(=O)[O-].CC(C)C[C@H]([NH3+])C(=O)[O-].CC(C)C[C@H]([NH3+])C(=O)[O-].CC(C)C[C@H]([NH3+])C(=O)[O-].CC(C)C[C@H]([NH3+])C(=O)[O-].C[S+](CC[C@H]([NH3+])C(=O)[O-])C[C@H]1O[C@@H](N2C=NC3=C2N=CN=C3N)[C@H](O)[C@@H]1O.C[S+](CC[C@H]([NH3+])C(=O)[O-])C[C@H]1O[C@@H](N2C=NC3=C2N=CN=C3N)[C@H](O)[C@@H]1O.C[S+](CC[C@H]([NH3+])C(=O)[O-])C[C@H]1O[C@@H](N2C=NC3=C2N=CN=C3N)[C@H](O)[C@@H]1O.C[S+](CC[C@H]([NH3+])C(=O)[O-])C[C@H]1O[C@@H](N2C=NC3=C2N=CN=C3N)[C@H](O)[C@@H]1O.NC1=NC=NC2=C1N=CN2[C@@H]1O[C@H](COP(=O)([O-])OP(=O)([O-])OP(=O)([O-])[O-])[C@@H](O)[C@H]1O.NC1=NC=NC2=C1N=CN2[C@@H]1O[C@H](COP(=O)([O-])OP(=O)([O-])OP(=O)([O-])[O-])[C@@H](O)[C@H]1O.NC1=NC=NC2=C1N=CN2[C@@H]1O[C@H](COP(=O)([O-])OP(=O)([O-])OP(=O)([O-])[O-])[C@@H](O)[C@H]1O.NC1=NC=NC2=C1N=CN2[C@@H]1O[C@H](COP(=O)([O-])OP(=O)([O-])OP(=O)([O-])[O-])[C@@H](O)[C@H]1O.NC1=NC=NC2=C1N=CN2[C@@H]1O[C@H](COP(=O)([O-])OP(=O)([O-])OP(=O)([O-])[O-])[C@@H](O)[C@H]1O.NC1=NC=NC2=C1N=CN2[C@@H]1O[C@H](COP(=O)([O-])OP(=O)([O-])OP(=O)([O-])[O-])[C@@H](O)[C@H]1O.NC1=NC=NC2=C1N=CN2[C@@H]1O[C@H](COP(=O)([O-])OP(=O)([O-])OP(=O)([O-])[O-])[C@@H](O)[C@H]1O.NC1=NC=NC2=C1N=CN2[C@@H]1O[C@H](COP(=O)([O-])OP(=O)([O-])OP(=O)([O-])[O-])[C@@H](O)[C@H]1O>>CC(C)C[C@H]1C(=O)O[C@H](CC2=CC=CC=C2)C(=O)N(C)[C@@H](CC(C)C)C(=O)O[C@H](C)C(=O)N(C)[C@@H](CC(C)C)C(=O)O[C@H](CC2=CC=CC=C2)C(=O)N(C)[C@@H](CC(C)C)C(=O)O[C@H](C)C(=O)N1C.NC1=NC=NC2=C1N=CN2[C@@H]1O[C@H](COP(=O)([O-])[O-])[C@@H](O)[C@H]1O.NC1=NC=NC2=C1N=CN2[C@@H]1O[C@H](COP(=O)([O-])[O-])[C@@H](O)[C@H]1O.NC1=NC=NC2=C1N=CN2[C@@H]1O[C@H](COP(=O)([O-])[O-])[C@@H](O)[C@H]1O.NC1=NC=NC2=C1N=CN2[C@@H]1O[C@H](COP(=O)([O-])[O-])[C@@H](O)[C@H]1O.NC1=NC=NC2=C1N=CN2[C@@H]1O[C@H](COP(=O)([O-])[O-])[C@@H](O)[C@H]1O.NC1=NC=NC2=C1N=CN2[C@@H]1O[C@H](COP(=O)([O-])[O-])[C@@H](O)[C@H]1O.NC1=NC=NC2=C1N=CN2[C@@H]1O[C@H](COP(=O)([O-])[O-])[C@@H](O)[C@H]1O.NC1=NC=NC2=C1N=CN2[C@@H]1O[C@H](COP(=O)([O-])[O-])[C@@H](O)[C@H]1O.NC1=NC=NC2=C1N=CN2[C@@H]1O[C@H](CSCC[C@H]([NH3+])C(=O)[O-])[C@@H](O)[C@H]1O.NC1=NC=NC2=C1N=CN2[C@@H]1O[C@H](CSCC[C@H]([NH3+])C(=O)[O-])[C@@H](O)[C@H]1O.NC1=NC=NC2=C1N=CN2[C@@H]1O[C@H](CSCC[C@H]([NH3+])C(=O)[O-])[C@@H](O)[C@H]1O.NC1=NC=NC2=C1N=CN2[C@@H]1O[C@H](CSCC[C@H]([NH3+])C(=O)[O-])[C@@H](O)[C@H]1O.O=P([O-])([O-])OP(=O)([O-])O.O=P([O-])([O-])OP(=O)([O-])O.O=P([O-])([O-])OP(=O)([O-])O.O=P([O-])([O-])OP(=O)([O-])O.O=P([O-])([O-])OP(=O)([O-])O.O=P([O-])([O-])OP(=O)([O-])O.O=P([O-])([O-])OP(=O)([O-])O.O=P([O-])([O-])OP(=O)([O-])O.[H+].[H+].[H+].[H+].[H+].[H+].[H+].[H+]
Status: approved, chemically balanced.

Enzymes curated in Swiss-Prot (1 proteins, 1 organisms):
- Rosellinia sp. (Mycelia sterilia): PF 1022-synthetase (P9WEP7; physiological direction left-to-right; experimental; PMID:10751395)

Literature: PMID:10751395, PMID:19072825

These participants make up RHEA:68744: 2 (R)-3-phenyllactate + 2 (R)-lactate + 4 L-leucine + 4 S-adenosyl-L-methionine + 8 ATP = PF1022A + 8 AMP + 4 S-adenosyl-L-homocysteine + 8 diphosphate + 8 H(+)
Comment: This reaction starts by the activation of the substrate by ATP to form substrate-adenylate. The second step is the ligation of the substrate to the carrier domain of the NRPS (nonribosomal peptide synthetase) enzyme followed by elongation and cyclisation to form the product.
